Organism: Plasmodium falciparum 3D7
Source: Malaria Parasite Metabolic Pathways (MPMP)

Proteins in the map:
- Apo-[acyl-carrier protein]: PF3D7_0208500 (acyl carrier protein)
- Dephospho-CoA kinase: PF3D7_1443700 (dephospho-CoA kinase)
- Holo-[acyl-carrier-protein] synthase: PF3D7_0420200 (holo-[acyl-carrier-protein] synthase, putative)
- Pantetheine-phosphate adenylyltransferase: PF3D7_0704700 (phosphopantetheine adenylyltransferase, putative)
- pantothenate kinase 1, putative: PF3D7_1420600 (pantothenate kinase 1)
- pantothenate kinase 2, putative: PF3D7_1437400 (pantothenate kinase 2)
- Phosphopantothenate-cysteine ligase: PF3D7_0412300 (phosphopantothenoylcysteine synthetase, putative)
- Phosphopantothenate-cysteine ligase: PF3D7_1102400 (phosphopantothenate-cysteine ligase, putative)
- Phosphopantothenoylcysteine decarboxylase: PF3D7_0816100 (phosphopantothenoylcysteine decarboxylase, putative)

The pathway described above is: CoA biosynthesis

Category: Biochemistry > Cofactors & Other Substances
